MetaCyc pathway: methyl parathion degradation

1 reaction in ModelSEED biochemistry, ordered through shared intermediates.

1. rxn25120 | RXN-8743.c | H2O + Methylparathion => H+ + PNP + O,O-dimethyl phosphorothionate | EC 3.1.8.1

Classes: Aromatic Compound Degradation; Degradation/Utilization/Assimilation